Candidate Homo sapiens genes, from OCR of the figure and alias matching: TNF, CD4, MADCAM1

Caption: The currently approved and available IBD therapies include: four anti-TNF agents, namely infliximab, adalimumab, certolizumab pegol, and golimumab, and two anti-integrin agents, natalizumab and vedolizumab. Ustekinumab and MEDI2070 are human monoclonal IgG antibodies that block the receptor of the p40 subunit of the IL-12/23 complex on leukocytes. Etrolizumab is an anti-β7 monoclonal antibody, and tofacitinib is a JAK inhibitor in the JAK/STAT pathway. MAdCAM is a gastrointestinal addressin that binds α4β7 integrins on leukocytes in the leukocyte recruitment process. DC = Dendritic cell; M = microfold cell; TREG cell = regulatory T cells. Reproduced with permission from Danese et al. [].
Paper: New and Evolving Immunotherapy in Inflammatory Bowel Disease. Mohamad A. Raad, et al. Inflamm Intest Dis. 2016 Jul;1(2):85-95. PMC5988105, F1
Pathway figure: Currently approved and available IBD therapies include: four anti-TNF agents, namely infliximab, adalimumab, certolizumab pegol, and golimumab, and two anti-integrin agents, natalizumab and vedolizumab
